5-O-Caffeoylshikimic acid (cpd07322) in ModelSEED biochemistry

formula C16H15O8, charge -1, mass 335.0; SMILES O=C(/C=C/c1ccc(O)c(O)c1)OC1CC(C(=O)[O-])=CC(O)C1O; InChIKey QMPHZIPNNJOWQI-DUXPYHPUSA-M

Synonyms: 5-O-caffeoylshikimate; caffeoylshikimic acid

KEGG C10434; MetaCyc CPD-11733

Formed in:
- 4-Coumaroylshikimate => 5-O-Caffeoylshikimic acid (rxn04436, EC 1.14.13.36)
- NADPH + O2 + H+ + 4-Coumaroylshikimate => H2O + NADP + 5-O-Caffeoylshikimic acid (rxn07118, EC 1.14.13.36)
- NADPH + O2 + 4-Coumaroylshikimate => NADP + 5-O-Caffeoylshikimic acid (rxn30808)
- 5-O-Caffeoylshikimic acid [inside] <=> 5-O-Caffeoylshikimic acid [outside] (rxn33126)
Consumed in:
- CoA + 5-O-Caffeoylshikimic acid <=> Caffeoyl-CoA + Shikimate (rxn05137, EC 2.3.1.133, 3.1.2.-)
- H2O + 5-O-Caffeoylshikimic acid <=> H+ + Shikimate + Caffeate (rxn40440)